Organism: Influenza A virus (A/teal/China/2978.1/2002(H5N1))
EC: 3.2.1.18
Specific function: Catalyzes the removal of terminal sialic acid residues from viral and cellular glycoconjugates. Cleaves off the terminal sialic acids on the glycosylated HA during virus budding to facilitate virus release. Additionally helps virus spread through the circulation by further removing sialic acids from the cell surface. These cleavages prevent self-aggregation and ensure the efficient spread of the progeny virus from cell to cell. Otherwise, infection would be limited to one round of replication. Described as a receptor-destroying enzyme because it cleaves a terminal sialic acid from the cellular receptors. May facilitate viral invasion of the upper airways by cleaving the sialic acid moieties on the mucin of the airway epithelial cells. Likely to plays a role in the budding process through its association with lipid rafts during intracellular transport. May additionally display a raft-association independent effect on budding. Plays a role in the determination of host range restriction on replication and virulence. Sialidase activity in late endosome/lysosome traffic seems to enhance virus replication.
Domains: Neur (PF00064)

Gene Ontology:
Biological process: carbohydrate metabolic process; viral budding from plasma membrane
Cellular component: integral to membrane; host cell plasma membrane; virion membrane
Molecular function: metal ion binding; exo-alpha-(2->3)-sialidase activity; exo-alpha-(2->6)-sialidase activity; exo-alpha-(2->8)-sialidase activity

References:
PMID 15241415

Protein: Neuraminidase (gene NA, UniProt Q6DPI6, HMDBP14265)